trans-resveratrol di-O-methyltransferase
Rhea reaction RHEA:32103

Enzyme classification: EC 2.1.1.240, trans-resveratrol di-O-methyltransferase
Equation: trans-resveratrol + 2 S-adenosyl-L-methionine = pterostilbene + 2 S-adenosyl-L-homocysteine + 2 H(+)
Left side:
- trans-resveratrol: CHEBI:45713; formula C14H12O3, charge 0; SMILES Oc1ccc(/C=C/c2cc(O)cc(O)c2)cc1
- 2 x S-adenosyl-L-methionine [S-adenosyl-L-methionine zwitterion]: CHEBI:59789; formula C15H23N6O5S, charge 1; SMILES C[S+](CC[C@H]([NH3+])C(=O)[O-])C[C@H]1O[C@@H](n2cnc3c(N)ncnc32)[C@H](O)[C@@H]1O
Right side:
- pterostilbene: CHEBI:8630; formula C16H16O3, charge 0; SMILES COc1cc(/C=C/c2ccc(O)cc2)cc(OC)c1
- 2 x S-adenosyl-L-homocysteine [S-adenosyl-L-homocysteine zwitterion]: CHEBI:57856; formula C14H20N6O5S, charge 0; SMILES Nc1ncnc2c1ncn2[C@@H]1O[C@H](CSCC[C@H]([NH3+])C(=O)[O-])[C@@H](O)[C@H]1O
- 2 x H(+) [hydron]: CHEBI:15378; formula H, charge 1; SMILES [H+]
Reaction SMILES (left to right): OC1=CC=C(/C=C/C2=CC(O)=CC(O)=C2)C=C1.C[S+](CC[C@H]([NH3+])C(=O)[O-])C[C@H]1O[C@@H](N2C=NC3=C2N=CN=C3N)[C@H](O)[C@@H]1O.C[S+](CC[C@H]([NH3+])C(=O)[O-])C[C@H]1O[C@@H](N2C=NC3=C2N=CN=C3N)[C@H](O)[C@@H]1O>>COC1=CC(/C=C/C2=CC=C(O)C=C2)=CC(OC)=C1.NC1=NC=NC2=C1N=CN2[C@@H]1O[C@H](CSCC[C@H]([NH3+])C(=O)[O-])[C@@H](O)[C@H]1O.NC1=NC=NC2=C1N=CN2[C@@H]1O[C@H](CSCC[C@H]([NH3+])C(=O)[O-])[C@@H](O)[C@H]1O.[H+].[H+]
Status: approved, chemically balanced.
Gene Ontology function: GO:0102303 resveratrol 3,5-O-dimethyltransferase activity
Cross-references: MetaCyc RXN-12805; KEGG R09872
Comment: Multi-step reaction: RHEA:32111 and RHEA:32107.

Enzymes curated in Swiss-Prot (1 proteins, 1 organisms):
- Vitis vinifera (Grape): ROMT, Trans-resveratrol di-O-methyltransferase (B6VJS4; experimental; PMID:18799660)

Literature: PMID:18799660
